Category: Extrapyramidal Rigidity
Organism: Homo sapiens
Source: DisGeNet, disease

Members (5):
1. CYP2D6, GCH1, NPY, NTS, PDE8B